ZNF274 (zinc finger protein 274)
Signalling relations curated in SPIKE. Organism: Homo sapiens.

Interacts with: GRB2 [PMID 17474147]